hydroxyflutamide
Chrysemys picta, Comparative Toxicogenomics Database, MeSH C014290

Interactions in context:
- hydroxyflutamide inhibits the reaction [[6-fluorotestosterone co-treated with Norgestrel] binds to and results in increased activity of AR protein] (PMID 33049310)
- hydroxyflutamide binds to and results in increased activity of THRA protein (PMID 33049310)
